Pathway figure: Brachygnathia Inferior in Cloned Dogs Is Possibly Correlated with Variants of Wnt Signaling Pathway Initiators
Paper: Brachygnathia Inferior in Cloned Dogs Is Possibly Correlated with Variants of Wnt Signaling Pathway Initiators. Yong-ho Choe, et al. Int J Mol Sci. 2022 Jan;23(1):475. PMC8745273, F1

Caption: Schematic description of the dog cloning process via somatic cell nuclear transfer (SCNT), showing the descendant pedigree and phenotype of offspring. Donor cells were collected from a 5-year-old male German shepherd dog (original donor). NT refers to the cloned offspring produced via SCNT. Red colors (NT-1 and NT-2) were represented cloned dogs with brachygnathia inferior.
